Regulon: CueR regulon
Species: Aggregatibacter aphrophilus NJ8700
Database: RegPrecise 3
Biological process: Copper resistance
Effector: Copper ion, (Cu+)
Regulator family: MerR
Regulator locus tag: NT05HA_0167
Regulog: CueR - Pasteurellales
Regulator type: Transcription factor
Regulation mode: activator (repressor)
Size: 4 genes in 2 operons
Method: comparative genomics reconstruction; positions are relative to the first gene's start codon

Regulated operons:
Operon cueR
  Site: ACCTTAACGTTAGGTTAAGGT at -33 (score 5.2)
  cueR (NT05HA_0167): Copper-responsive transcriptional regulator, MerR family
Operon copA0-NT05HA_0169-copA
  Site: ACCTTAACCTAACGTTAAGGT at -82 (score 5.2)
  copA0 (NT05HA_0168): truncated copper-transporting P-type ATPase
  NT05HA_0169: hypothetical protein
  copA (NT05HA_0170): Copper-translocating P-type ATPase (EC 3.6.3.4)
